Data on one enzyme class from the literature (BRENDA)

Substrates and products:
- (2E,6E)-farnesyl diphosphate + H2O -> 10-epi-cubebol + diphosphate; Sorangium cellulosum, Sorangium cellulosum So ce56 [Schifrin 2016]

Function:
- physiological function (feeding mevalonolactone to a sce6369 expressing Escherichia coli strain results in a mixture of 21 sesquiterpene products. Structurally identified sesquiterpenes have all cadalane- and cubebane-type scaffolds with the exception of germacrene D. Main product is 10-epi-cubebol); Sorangium cellulosum [Schifrin 2016]

Cloning:
- expression in Escherichia coli; Sorangium cellulosum [Schifrin 2016]

Enzyme: EC 4.2.3.175: 10-epi-cubebol synthase.
Protein:
- sce6369 (A9GK58); Sorangium cellulosum, Sorangium cellulosum So ce56 [Schifrin 2016]
Names used:
- sce6369; Sorangium cellulosum [Schifrin 2016]

References:
[Schifrin 2016] Schifrin, A.; Khatri, Y.; Kirsch, P.; Thiel, V.; Schulz, S.; Bernhardt, R. A single terpene synthase is responsible for a wide variety of sesquiterpenes in Sorangium cellulosum Soce56 (2016), Org. Biomol. Chem., 14, 3385-3393 .